MNXR166390: reaction in the MetaNetX namespace

Reaction: reduced [NADPH--hemoprotein reductase] + N-hydroxy-L-tryptophan + O2 = oxidized [NADPH--hemoprotein reductase] + N,N-dihydroxy-L-tryptophan + H2O
Not balanced or not checked.
Compounds:
- reduced [NADPH--hemoprotein reductase] (MNXM1090405; rheaG:11964)
- N-hydroxy-L-tryptophan (MNXM2703; chebi:58728), C11H11N2O3, charge -1, SMILES O=C([O-])[C@H](CC1=CNC2=C1C=CC=C2)NO
- O2 (MNXM735438; chebi:15379), O2, charge 0, SMILES O=O
- oxidized [NADPH--hemoprotein reductase] (MNXM1090406; rheaG:11965)
- N,N-dihydroxy-L-tryptophan (MNXM2696; chebi:58729), C11H11N2O4, charge -1, SMILES O=C([O-])[C@H](CC1=CNC2=C1C=CC=C2)N(O)O
- H2O (WATER; mnx:WATER), H2O, charge 0, SMILES [H]O[H]

The same reaction in each source database:
- Rhea 25009: N-hydroxy-L-tryptophan + reduced [NADPH--hemoprotein reductase] + O2 = N,N-dihydroxy-L-tryptophan + oxidized [NADPH--hemoprotein reductase] + H2O + H(+)
